Relations of Homo sapiens TBC1D32 in Comparative Toxicogenomics Database, through Pathway Commons

TBC1D32 is affected by (+)-catechin [PMID 24763279]; (-)-epigallocatechin 3-gallate [PMID 22079256]; aristolochic acid A [PMID 33212167]; benzo[a]pyrene [PMID 27901495]; butan-1-ol [PMID 29432896]; cisplatin [PMID 27392435]; cyclosporin A [PMID 20106945]; formaldehyde [PMID 23649840]; isobutanol [PMID 29432896]; methyl methanesulfonate [PMID 23649840]; methylmercury chloride [PMID 23103053, 28001369]; picloram [PMID 34516295]; potassium chromate [PMID 22079256]; trichostatin A [PMID 24935251]; valproic acid [PMID 23179753, 24383497, 24935251].